L-threonine biosynthesis in Crocosphaera subtropica (strain ATCC 51142 / BH68) (Cyanothece sp. (strain ATCC 51142))

Class: Amino-acid biosynthesis

Sub-pathway: L-threonine from L-aspartate
Step 4 of 5: Homoserine kinase, gene thrB (cce_0510), UniProt B1WP79, EC 2.7.1.39
  L-homoserine + ATP = O-phospho-L-homoserine + ADP + H(+) [RHEA:13985]
  Location: Cytoplasm
  Evidence for the pathway: by sequence model
